TRPC1 (transient receptor potential cation channel subfamily C member 1)
Homo sapiens, PhosphoSitePlus regulatory sites

Protein type: Channel, calcium; Membrane protein, integral; Membrane protein, multi-pass
UniProt: P48995

Modified sites with a known effect (2):
- S206 phosphorylation: SAKNKKDsLRHSRFR | domain TRP_2 | process: signaling pathway regulation | note: inhibits 11,12-EET-induced smooth muscle hyperpolarization and relaxation | PMID 25139746
- T347 phosphorylation: SGYRRKPtCKKIMTV | process: signaling pathway regulation | note: inhibits 11,12-EET-induced smooth muscle hyperpolarization and relaxation | PMID 25139746
